Khan2018 - Origins of robustness in translational control via eukaryotic translation initiation factor (eIF) 2 (BioModels MODEL1911120001)

This is a ordinary differential equation-based model of the eukaryotic translation initiation factor (eIF2) phosphorylation pathway, a pathway important for regulating protein synthesis activity in eukaryotic cells. This model is geared towards identification the principal robustness-conferring features of the pathway.
Publication: Origins of robustness in translational control via eukaryotic translation initiation factor (eIF) 2. | Khan MF, Spurgeon S, Tobias von der Haar | Journal of theoretical biology , 5/ 2018 , Volume 445 , pages: 92-102 , PubMed ID: 29476830 | School of Engineering and Digital Arts, University of Kent, Canterbury, UK. | Phosphorylation of eukaryotic translation initiation factor 2 (eIF2) is one of the best studied and most widely used means for regulating protein synthesis activity in eukaryotic cells. This pathway regulates protein synthesis in response to stresses, viral infections, and nutrient depletion, among others. We present analyses of an ordinary differential equation-based model of this pathway, which aim to identify its principal robustness-conferring features. Our analyses indicate that robustness is a distributed property, rather than arising from the properties of any one individual pathway species. However, robustness-conferring properties are unevenly distributed between the different species, and we identify a guanine nucleotide dissociation inhibitor (GDI) complex as a species that likely contributes strongly to the robustness of the pathway. Our analyses make further predictions on the dynamic response to different types of kinases that impinge on eIF2.

Format: SBML (L2V4)

Annotations: hasProperty (3 statements); Mathematical Modelling Ontology; Ordinary differential equation model; Gene Ontology eukaryotic translation initiation factor 2 complex; Gene Ontology regulation of translation; Gene Ontology eukaryotic translation initiation factor 2 complex; Gene Ontology regulation of translation